Data on one enzyme class from the literature (BRENDA)
Reaction: (3S)-2,3-epoxy-2,3-dihydrosqualene = baruol

Lodeiro, S.; Xiong, Q.; Wilson, W.K.; Kolesnikova, M.D.; Onak, C.S.; Matsuda, S.P. An oxidosqualene cyclase makes numerous products by diverse mechanisms: a challenge to prevailing concepts of triterpene biosynthesis (2007), J. Am. Chem. Soc., 129, 11213-11222.
Organisms: Arabidopsis thaliana
Substrates and products: (3S)-2,3-epoxy-2,3-dihydrosqualene -> baruol (product: major product baruol (90%) and 22 minor products (0.02-3% each) which are columbiol, sasanqual, dammara-20,24-dienol, podioda-7,17,21-trienol, delta-amyrin, malabarica-14(27),17,21-trienol, isomultiflorenol, achilleol A, lemmaphylladienol, taraxerol, isoturicallol, camelliol C, taraxasterol, psi-taraxasterol, lupeol, beta-amyrin, multifluorenol, alpha-amyrin, butyrospermol, tirucalla-7,24-dienol and an unidentified DELTA5 triterpene)
Source tissue: seedling

Enzyme: EC 5.4.99.57: baruol synthase.
Class: Isomerases > Intramolecular transferases > Transferring other groups
Synonyms: BARS1, PEN2
MetaCyc pathways: baruol biosynthesis
Lodeiro 2007, Names used: BARS1; PEN2